Curated chemical-gene interactions, Comparative Toxicogenomics Database
Organism: Bos taurus

The compound results in increased expression of mRNA:
- AR, CYP2B6B, CYP2C87, NR1I2, NR1I3 (PMID 22713311)
- ALDH1A1, EHHADH (PMID 22640920)

The compound results in decreased expression of mRNA:
- HRG, PSME1, RPL41 (PMID 22640920)
- CYP17A1 (PMID 15625562)
- CYP2E1 (PMID 22713311)

The compound results in increased phosphorylation of protein:
- AKT1, MAPK1, MAPK3, NOS3 (PMID 16373398)

The compound results in increased secretion of protein:
- EDN1 (PMID 16373398)

Interactions in context:
- Wortmannin inhibits the reaction [the compound results in increased phosphorylation of AKT1 protein] (PMID 16373398)
- 2-(2-amino-3-methoxyphenyl)-4H-1-benzopyran-4-one inhibits the reaction [the compound results in increased secretion of EDN1 protein] (PMID 16373398)
- 2-(2-amino-3-methoxyphenyl)-4H-1-benzopyran-4-one inhibits the reaction [the compound results in increased phosphorylation of MAPK1 protein] (PMID 16373398)
- 2-(2-amino-3-methoxyphenyl)-4H-1-benzopyran-4-one inhibits the reaction [the compound results in increased phosphorylation of MAPK3 protein] (PMID 16373398)
- Wortmannin inhibits the reaction [the compound results in increased phosphorylation of NOS3 protein] (PMID 16373398)

Compound: Dehydroepiandrosterone (MeSH D003687)
